Ligand: CCK-4
Type: peptide

Targets:
- CCK1 receptor [Cckar] (agonist, full agonist; pIC50 5.3; rat; PMID 1975695)
- CCK2 receptor [CCKBR] (agonist, full agonist; pIC50 7.5; human; PMID 8349705)